spirodiclofen
Caenorhabditis elegans, Comparative Toxicogenomics Database, MeSH C508135

Effects on cell and tissue processes:
- spirodiclofen results in decreased hatching, in Ovum (PMID 26987796)
